MNXR196442: reaction in the MetaNetX namespace

Reaction: (1R)-1,4,5,10-tetrahydrophenazine-1-carboxylate (MNXM1368519) = (1R,10aS)-1,4,10,10a-tetrahydrophenazine-1-carboxylate (MNXM162325)
Mass and charge balanced.
Compounds:
- (1R)-1,4,5,10-tetrahydrophenazine-1-carboxylate (MNXM1368519; seedM:cpd35202), C13H11N2O2, charge -1, SMILES O=C([O-])[C@@H]1C=CCC2NC3=CC=CC=C3N=C21
- (1R,10aS)-1,4,10,10a-tetrahydrophenazine-1-carboxylate (MNXM162325; chebi:131981), C13H11N2O2, charge -1, SMILES O=C([O-])[C@@H]1C=CCC2=NC3=C(C=CC=C3)N[C@H]21

The same reaction in each source database:
- ModelSEED rxn47402: (1R,10aS)-1,4,10,10a-tetrahydrophenazine-1-carboxylate = (1R)-1,4,5,10-tetrahydrophenazine-1-carboxylate
